Metabolic pathway of terpene biosynthesis
Two-Phase Fermentation Systems for Microbial Production of Plant-Derived Terpenes. Tuo Li, et al. Molecules. 2024 Mar;29(5). PMC10934027, F6

Metabolic pathway of terpene biosynthesis. The terpenes’ skeletons are formed by the condensation of multiple units of IPP and its isomer, DMAPP. MEP biosynthetic pathway starts with pyruvate and G3P. Through a series of enzyme-catalyzed reactions, it ultimately produces IPP and DMAPP (shown on a light blue background). This process involves a variety of enzymes, DXS (1-deoxy-d-xylulose-5-phosphate synthase) and DXR (1-deoxy-d-xylulose-5-phosphate reductoisomerase), CMS (2-C-methyl-d-erythritol 4-phosphate cytidyltransferase), CMK (4-diphosphocytidyl-2-C-methyl-d-erythritol kinase), MDS (2-C-methyl-d-erythritol 2,4-cyclodiphosphate synthase), HDS (4-hydroxy-3-methylbut-2-enyl diphosphate synthase), and HDR (4-hydroxy-3-methylbut-2-enyl diphosphate reductase). The MVA biosynthetic pathway, which is another pathway for terpene biosynthesis, distinct from the MEP pathway, starts with acetyl-CoA. The primary enzymes involved in the MVA pathway are acetyl-CoA acetyltransferase (ACAT), hydroxymethylglutaryl-CoA synthase (HMGS), hydroxymethylglutaryl-CoA reductase (HMGR), mevalonate kinase (MVK), phosphomevalonate kinase (PMK), mevalonate-5-pyrophosphate decarboxylase (MVD), and isopentenyl-diphosphate delta-isomerase (IDI). Geranyl diphosphate synthase (GPPS), farnesyl diphosphate synthase (FPPS), geranylgeranyl diphosphate synthase (GGPPS), and farnesylgeranyl diphosphate synthase (GFPPS) TPs convert the basic terpene precursors, IPP and DMAPP, into various terpene compounds. Abbreviation of metabolites: DXP, 1-deoxy-d-xylulose-5-phosphate; MEP, 2-C-methyl-d-erythritol-4-phosphate; CDP-ME, 4-diphosphocytidyl-2-C-methyl-d-erythritol; CDP-MEP, 4-diphosphocytidyl-2-C-methyl-d-erythritol 2-phosphate; MEcPP, 2-C-methyl-d-erythritol-2,4-cyclodiphosphate; HMB-PP, 4-hydroxy-3-methylbut-2-enyl-diphosphate; AcAc-CoA, acetoacetyl-CoA; HMG-CoA, 3-hydroxy-3-methylglutaryl-CoA; MVA, mevalonate; MVP, mevalonate-5-phosphate; MVPP, mevalonate-5-pyrophosphate; IPP, isopentenyl pyrophosphate; DMAPP, dimethylallyl pyrophosphate; GPP, geranyl pyrophosphate; FPP, farnesyl pyrophosphate; GGPP, geranylgeranyl diphosphate; GFPP, farnesylgeranyl diphosphate

Possible Homo sapiens genes, matched automatically to the figure's text: MVK, MVP, MVD, KLHL27, IS2
